A compound

Properties
  Formula: C6H10OS2
  Exact mass: 162.0173
  Mol weight: 162.28

Pathways
  Inflammatory mediator regulation of TRP channels (map04750)

This compound is Allicin.
KEGG compound C07600
Also called: 2-Propene-1-sulfinothioic acid S-2-propenyl ester

Cross-references
  CAS: 539-86-6
  PubChem: 9802
  KNApSAcK: C00001242
  NIKKAJI: J71.032F
